MNXR149793: liquiritigenin,NADPH:oxygen oxidoreductase (licodione-forming)

Reaction: (2S)-liquiritigenin + O2 + NADPH = NADP(+) + Licodione + H2O
Mass and charge balanced.
Compounds:
- (2S)-liquiritigenin (MNXM1370925; chebi:28777), C15H12O4, charge 0, SMILES O=C1C[C@@H](C2=CC=C(O)C=C2)OC2=C1C=CC(O)=C2
- O2 (MNXM735438; chebi:15379), O2, charge 0, SMILES O=O
- NADPH (MNXM738702; chebi:57783), C21H26N7O17P3, charge -4, SMILES NC(=O)C1=CN([C@@H]2O[C@H](COP(=O)([O-])OP(=O)([O-])OC[C@H]3O[C@@H](N4C=NC5=C4N=CN=C5N)[C@H](OP(=O)([O-])[O-])[C@@H]3O)[C@@H](O)[C@H]2O)C=CC1
- NADP(+) (MNXM5; chebi:58349), C21H25N7O17P3, charge -3, SMILES NC(=O)C1=CC=C[N+]([C@@H]2O[C@H](COP(=O)([O-])OP(=O)([O-])OC[C@H]3O[C@@H](N4C=NC5=C4N=CN=C5N)[C@H](OP(=O)([O-])[O-])[C@@H]3O)[C@@H](O)[C@H]2O)=C1
- Licodione (MNXM732887; seedM:cpd01119), C15H11O5, charge -1, SMILES O=C(C=C([O-])C1=CC=C(O)C=C1)C1=CC=C(O)C=C1O
- H2O (WATER; mnx:WATER), H2O, charge 0, SMILES [H]O[H]
EC numbers: 1.14.13.87 (Transferred entry: 1.14.14.140)

The same reaction in each source database:
- ModelSEED rxn04977 (liquiritigenin,NADPH:oxygen oxidoreductase (licodione-forming); R07198; licodione synthase): NADPH + O2 + H+ + Liquiritigenin = H2O + NADP + Licodione
- ModelSEED rxn37583 (licodione synthase; 1.14.13.87-RXN.r.plantexp.NADP_NADPH; liquiritigenin,NADPH:oxygen oxidoreductase (licodione-forming)): NADPH + O2 + H+ + Liquiritigenin = H2O + NADP + Licodione
